Reaction: (-)-demecolcine (MNXM30282) + NADP(+) (MNXM5) = O-Methylandrocymbine (MNXM5859) + NADPH (MNXM738702)
Not balanced or not checked.
Compounds:
- (-)-demecolcine (MNXM30282; chebi:4393), C21H25NO5, charge 0, SMILES CN[C@H]1CCC2=CC(OC)=C(OC)C(OC)=C2C2=CC=C(OC)C(=O)C=C21
- NADP(+) (MNXM5; chebi:58349), C21H25N7O17P3, charge -3, SMILES NC(=O)C1=CC=C[N+]([C@@H]2O[C@H](COP(=O)([O-])OP(=O)([O-])OC[C@H]3O[C@@H](N4C=NC5=C4N=CN=C5N)[C@H](OP(=O)([O-])[O-])[C@@H]3O)[C@@H](O)[C@H]2O)=C1
- O-Methylandrocymbine (MNXM5859; chebi:80674), C22H27NO5, charge 0, SMILES COC1=C[C@@]23CCN(C)[C@@H](CCC4=C2C(OC)=C(OC)C(OC)=C4)C3=CC1=O
- NADPH (MNXM738702; chebi:57783), C21H26N7O17P3, charge -4, SMILES NC(=O)C1=CN([C@@H]2O[C@H](COP(=O)([O-])OP(=O)([O-])OC[C@H]3O[C@@H](N4C=NC5=C4N=CN=C5N)[C@H](OP(=O)([O-])[O-])[C@@H]3O)[C@@H](O)[C@H]2O)C=CC1

The same reaction in each source database:
- MetaCyc: O-methylandrocymbine + NADPH = demecolcine + NADP+
- ModelSEED: NADPH + O-Methylandrocymbine = NADP + Colcemid

Names: RXN-9208.c

Source identifiers: MetaCyc RXN-9208, ModelSEED rxn25451
MetaNetX MNXR122706
